RECON1: Pentose Phosphate Pathway
Organism: Homo sapiens
18 reactions and 15 genes.

- ATP + Deoxyribose => 2-Deoxy-D-ribose 5-phosphate + ADP + H+ in the cytosol. Deoxyribokinase (EC 2.7.1.15), encoded by RBKS.
- 2-Deoxy-D-ribose 5-phosphate => Acetaldehyde + Glyceraldehyde 3-phosphate in the cytosol. Deoxyribose-phosphate aldolase (EC 4.1.2.4), no gene assigned.
- Glyceraldehyde 3-phosphate + Sedoheptulose 7-phosphate <=> D-Erythrose 4-phosphate + D-Fructose 6-phosphate in the cytosol. Transaldolase (EC 2.2.1.2), encoded by TALDO1.
- D-Erythrose 4-phosphate + D-Xylulose 5-phosphate <=> D-Fructose 6-phosphate + Glyceraldehyde 3-phosphate in the cytosol. Transketolase (EC 2.2.1.1), encoded by TKTL2 or TKTL1 or TKT.
- Alpha-D-Ribose 5-phosphate + D-Xylulose 5-phosphate <=> Glyceraldehyde 3-phosphate + Sedoheptulose 7-phosphate in the cytosol. Transketolase (EC 2.2.1.1), encoded by TKTL1 or TKT or TKTL2.
- D-Glucose 6-phosphate + NAD+ => 6-phospho-D-glucono-1,5-lactone + H+ + NADH in the endoplasmic reticulum. Glucose-6-phosphate dehydrogenase, endoplasmic reticulum (EC 1.1.1.363, 1.1.1.388), encoded by H6PD.
- D-Glucose 6-phosphate + NAD+ <=> 6-phospho-D-glucono-1,5-lactone + H+ + NADH in the endoplasmic reticulum. Glucose-6-phosphate dehydrogenase, endoplasmic reticulum (EC 1.1.1.363, 1.1.1.388), encoded by H6PD.
- D-Glucose 6-phosphate + NADP+ <=> 6-phospho-D-glucono-1,5-lactone + H+ + NADPH in the endoplasmic reticulum. Glucose 6 phosphate dehydrogenase  endoplasmic reticulum (EC 1.1.1.363, 1.1.1.49), encoded by H6PD.
- 6-phospho-D-glucono-1,5-lactone + H2O => 6-Phospho-D-gluconate + H+ in the endoplasmic reticulum. 6-phosphogluconolactonase, endoplasmic reticulum (EC 3.1.1.31), encoded by H6PD.
- 6-Phospho-D-gluconate + NADP+ => CO2 + NADPH + D-Ribulose 5-phosphate in the endoplasmic reticulum. Phosphogluconate dehydrogenase, endoplasmic reticulum (EC 1.1.1.44, 1.1.1.351), no gene assigned.
- D-Glucose 6-phosphate + NADP+ <=> 6-phospho-D-glucono-1,5-lactone + H+ + NADPH in the cytosol. Glucose 6-phosphate dehydrogenase (EC 1.1.1.363, 1.1.1.49), encoded by G6PD.
- 6-phospho-D-glucono-1,5-lactone + H2O => 6-Phospho-D-gluconate + H+ in the cytosol. 6-phosphogluconolactonase (EC 3.1.1.31), encoded by PGLS.
- 6-Phospho-D-gluconate + NADP+ => CO2 + NADPH + D-Ribulose 5-phosphate in the cytosol. Phosphogluconate dehydrogenase (EC 1.1.1.44, 1.1.1.351), encoded by PGD.
- D-Ribulose 5-phosphate <=> D-Xylulose 5-phosphate in the cytosol. Ribulose 5-phosphate 3-epimerase (EC 5.1.3.1), encoded by RPE or RPE.
- Alpha-D-Ribose 5-phosphate <=> D-Ribulose 5-phosphate in the cytosol. Ribose-5-phosphate isomerase (EC 5.3.1.6), encoded by RPIA.
- Alpha-D-Ribose 1-phosphate <=> Alpha-D-Ribose 5-phosphate in the cytosol. Phosphopentomutase (EC 5.4.2.7, 5.4.2.2), encoded by PGM1.
- ATP + Alpha-D-Ribose 5-phosphate <=> AMP + H+ + 5-Phospho-alpha-D-ribose 1-diphosphate in the cytosol. Phosphoribosylpyrophosphate synthetase (EC 2.7.6.1), encoded by PRPS1 or PRPS2 or PRPS1L1 or PRPS1L1.
- ATP + D-Ribose => ADP + H+ + Alpha-D-Ribose 5-phosphate in the cytosol. Ribokinase (EC 2.7.1.15), encoded by RBKS.

Genes: RBKS, H6PD, G6PD, PGD, PGLS, PRPS1, PRPS2, PRPS1L1, PGM1, RPE, RPIA, TALDO1, TKTL1, TKT, TKTL2